Organism: Ovis aries (Sheep)

Member: Beta-1,3-galactosyl-O-glycosyl-glycoprotein beta-1,6-N-acetylglucosaminyltransferase 3, gene GCNT3, UniProt Q866Z6, EC 2.4.1.102, 2.4.1.148, 2.4.1.150
  a 3-O-[beta-D-galactosyl-(1->3)-N-acetyl-alpha-D-galactosaminyl]-L-seryl-[protein] + UDP-N-acetyl-alpha-D-glucosamine = 3-O-{beta-D-galactosyl-(1->3)-[N-acetyl-beta-D-glucosaminyl-(1->6)]-N-acetyl-alpha-D-galactosaminyl}-L-seryl-[protein] + UDP + H(+) [RHEA:56212]
  a 3-O-[beta-D-galactosyl-(1->3)-N-acetyl-alpha-D-galactosaminyl]-L-threonyl-[protein] + UDP-N-acetyl-alpha-D-glucosamine = a 3-O-{beta-D-galactosyl-(1->3)-[N-acetyl-beta-D-glucosaminyl-(1->6)]-N-acetyl-alpha-D-galactosaminyl}-L-threonyl-[protein] + UDP + H(+) [RHEA:56216]
  a beta-D-Gal-(1->4)-beta-D-GlcNAc-(1->3)-beta-D-Gal-(1->4)-beta-D-GlcNAc derivative + UDP-N-acetyl-alpha-D-glucosamine = a beta-D-Gal-(1->4)-beta-D-GlcNAc-(1->3)-[beta-D-GlcNAc-(1->6)]-beta-D-Gal-(1->4)-N-acetyl-beta-D-GlcNAc derivative + UDP + H(+) [RHEA:54820]
  3-O-[N-acetyl-beta-D-glucosaminyl-(1->3)-N-acetyl-alpha-D-galactosaminyl]-L-seryl-[protein] + UDP-N-acetyl-alpha-D-glucosamine = 3-O-[N-acetyl-beta-D-glucosaminyl-(1->3)-[N-acetyl-beta-D-glucosaminyl-(1->6)]-N-acetyl-alpha-D-galactosaminyl]-L-seryl-[protein] + UDP + H(+) [RHEA:56188]
  a 3-O-[N-acetyl-beta-D-glucosaminyl-(1->3)-N-acetyl-alpha-D-galactosaminyl]-L-threonyl-[protein] + UDP-N-acetyl-alpha-D-glucosamine = 3-O-[N-acetyl-beta-D-glucosaminyl-(1->3)-[N-acetyl-beta-D-glucosaminyl-(1->6)]-N-acetyl-alpha-D-galactosaminyl]-L-threonyl-[protein] + UDP + H(+) [RHEA:56192]
  Location: Golgi apparatus membrane; Single-pass type II membrane protein
  Function: Glycosyltransferase that can synthesize all known mucin beta 6 N-acetylglucosaminides. Mediates core 2 and core 4 O-glycan branching, 2 important steps in mucin-type biosynthesis. Also has I-branching enzyme activity by converting linear into branched poly-N-acetyllactosaminoglycans, leading to introduce the blood group I antigen during embryonic development.

Pathway: protein glycosylation (protein modification) in Ovis aries (Sheep).
